Pathway figure: TERT levels affect EBV latent/lytic status
Paper: Extra-telomeric functions of telomerase in the pathogenesis of Epstein-Barr virus-driven B-cell malignancies and potential therapeutic implications. Silvia Giunco, et al. Infect Agent Cancer. 2018;13:14. PMC5892012, F1
Candidate Homo sapiens genes, from OCR of the figure and alias matching: TERT, NOTCH2, BATF

Caption: TERT levels affect EBV latent/lytic status. A, cross-talk between EBV and TERT to sustain viral latency program: in EBV-infected primary B lymphocytes, activation of TERT occurs concomitantly with induction of latent EBV proteins and down-regulation of EBV lytic gene expression. EBV-encoded LMP-1 activates TERT at transcriptional level via NF-κB and MAPK/ERK1/2 pathways. In turn, TERT expression activates NOTCH2 at transcriptional level via NF-κB pathway. NOTCH2 activates BATF, which negatively affects the expression of BZLF1, a master regulator of viral lytic cycle, thus favouring induction and maintenance of EBV latency program, essential for EBV-driven transformation. Immunohistochemical image: TERT (a, b) and BZLF1 (c, d) protein expression in early- (a, c) and late- (b, d) infected B lymphocytes (X40). B, TERT or NOTCH inhibition triggers EBV lytic cycle: TERT silencing by shRNA (shTERT) or inhibition of NOTCH signaling by γ-secretase inhibitors lead to NOTCH2-dependent down-regulation of BATF and up-regulation of BZLF1, inducing a complete EBV lytic cycle. Immunohistochemical image: EBV lytic gp350 protein expression in EBV-positive BL cells untreated (a) and treated (b) for 72 h with shTERT (X20). Scale bar, 100 μm. See the text for details
